MFS transporter, GlpU family, inner membrane protein
KEGG ortholog K26602
Symbol: yihN

## Functional classification
  KEGG Orthology (KO) > Brite Hierarchies > Protein families: signaling and cellular processes > Transporters
  Transporters > Major facilitator superfamily (MFS) > Drug transporters > Glycerophosphodiester uptake (GlpU) family

## Genes in model organisms
  Escherichia coli K-12 MG1655: yihN

## Cross-references
  COG: COG2271
  TC: 2.A.1.52.1

## References
  Salcedo-Sora JE et al. A palette of fluorophores that are differentially accumulated by wild-type and mutant strains of Escherichia coli: surrogate ligands for profiling bacterial  membrane transporters. Microbiology (Reading) 167:001016 (2021) doi:10.1099/mic.0.001016
